5-chlorouracil
Homo sapiens, Comparative Toxicogenomics Database, MeSH C010889

Interactions in context:
- POLB protein affects the metabolism of 5-chlorouracil (PMID 20104909)
- SMUG1 protein affects the metabolism of 5-chlorouracil (PMID 20104909)
